Heme O biosynthesis in Rhodopirellula baltica (strain DSM 10527 / NCIMB 13988 / SH1)

Class: Porphyrin-containing compound metabolism

Sub-pathway: heme O from protoheme
Step 1 of 1: Protoheme IX farnesyltransferase, gene ctaB (RB11931), UniProt Q7UJF4, EC 2.5.1.141
  heme b + (2E,6E)-farnesyl diphosphate + H2O = Fe(II)-heme o + diphosphate [RHEA:28070]
  Location: Cell inner membrane; Multi-pass membrane protein
  Evidence for the pathway: by sequence model
